Fatty acid biosynthesis, initial steps
Organism: Saccharomyces cerevisiae. WikiPathways WP137.
Classified as: classic metabolic pathway; fatty acid biosynthetic pathway

Fatty acids are essential to all organisms except for archaea; they are major constituents of cellular membranes, and are used for energy storage and for posttranslational protein modifications. Most organisms are capable of synthesizing long chain (C12:0-C16:0) saturated fatty acids de novo. Although the initiation and termination reactions may vary, the cyclic series of chain-lengthening reactions are essentially the same across all organisms. The fatty acid chain, which starts as a 2-carbon chain from acetyl-CoA, is extended two carbons at a time by the addition of an acetyl group from malonyl-CoA. When the final length of the fatty acid is achieved, fatty acid synthesis is terminated. Each cycle of chain elongation involves 5 reactions with the following enzymatic activities: malonyl transferase, ketoacyl synthase, ketoacyl reductase, 3-hydroxyacyl dehydratase, and enoyl-acyl reductase (EC: 1.3.1.10). In yeast, fatty acid biosynthesis is terminated with the release of fatty acyl-CoAs from fatty acid synthase (FAS), the enzyme complex that carries out de novo fatty acid biosynthesis. Palmitoyl- (C16) and stearoyl-CoA (C18) are the main products in yeast, while myristoyl-CoA (C14) is only produced in small amounts. To synthesize palmitoyl-CoA (C16) one acetyl-CoA and 7 malonyl-CoA molecules are required. The elongation substrate, malonyl-CoA is synthesized from the carboxylation of acetyl-CoA by the biotin-containing enzyme, acetyl-CoA carboxylase). Acetyl-CoA carboxylase is activated by the biotin:apoprotein ligase.

Description from YeastPathways.

Interactions (the order is not curated; it follows the arrows of the diagram):
1. acetyl-CoA + (hydrogencarbonate, ATP) is converted to malonyl-CoA + (phosphate, ADP, H⁺) (catalysed by (ACC1, HFA1))
2. acetyl-CoA leads to an acyl-ACP + Coenzyme A (catalysed by FAS1; promoted by Acyl-carrier protein)
3. malonyl-CoA + Acyl-carrier protein is converted to a malonyl-ACP + Coenzyme A (catalysed by (MCT1, FAS1))
4. an acyl-ACP + H⁺ + a malonyl-ACP is converted to an acetoacetyl-ACP + Acyl-carrier protein (CO₂)
5. an acetoacetyl-ACP + (NADPH, H⁺) is converted to a (3R)-3-hydroxybutanoyl-[acp] + NADP+ (catalysed by (FAS2, OAR1))
6. a (3R)-3-hydroxybutanoyl-[acp] leads to a (2E)-but-2-enoyl-[acp] + H₂O (catalysed by FAS1)
7. a (2E)-but-2-enoyl-[acp] + (NADPH, H⁺) leads to a butanoyl-[acp] + NADP+ (catalysed by FAS1)

Genes and proteins (6): MCT1, FAS1, FAS2, ACC1, HFA1, OAR1

Metabolites: a (3R)-3-hydroxybutanoyl-[acp], an acetoacetyl-ACP, a butanoyl-[acp], a (2E)-but-2-enoyl-[acp], a malonyl-ACP, an acyl-ACP, hydrogencarbonate (ChEBI 17544), NADPH (CAS 53-57-6), phosphate (CAS 14265-44-2), acetyl-CoA (CAS 72-89-9), ATP (CAS 1927-31-7), H⁺ (ChEBI 15378), NADP+ (ChEBI 58349), Coenzyme A (CAS 64885-97-8), ADP (CAS 58-64-0), H₂O (ChEBI 15377), CO₂ (ChEBI 16526), malonyl-CoA (CAS 524-14-1)

References:
- . DOI 10.1016/S0076-6879(69)14005-7
- fatty acid biosynthesis, initial steps YeastPathways. URL https://pathway.yeastgenome.org/YEAST/NEW-IMAGE?type=PATHWAY&object=PWY3O-10
- Al-Feel W et al. (1992) Cloning of the yeast FAS3 gene and primary structure of yeast acetyl-CoA carboxylase. Proc Natl Acad Sci U S A. PMID 1350093
- Cronan JE Jr et al. (1995) The gene encoding the biotin-apoprotein ligase of Saccharomyces cerevisiae. FEMS Microbiol Lett. PMID 7649444
- Lomakin IB et al. (2007) The crystal structure of yeast fatty acid synthase, a cellular machine with eight active sites working together. Cell. PMID 17448991
- White SW et al. (2005) The structural biology of type II fatty acid biosynthesis. Annu Rev Biochem. PMID 15952903
- Stoops JK et al. (1978) The isolation of the two subunits of yeast fatty acid synthetase. Biochem Biophys Res Commun. PMID 365179
- Knobling A et al. (1975) Malonyl and palmityl transferase-less mutants of the yeast fatty-acid-synthetase complex. Eur J Biochem. PMID 1100391
- Fichtlscherer F et al. (2000) A novel function of yeast fatty acid synthase. Subunit alpha is capable of self-pantetheinylation. Eur J Biochem. PMID 10785388
- Schweizer M et al. (1986) The pentafunctional FAS1 gene ofyeast: its nucleotide sequence and order of the catalytic domains. Mol Gen Genet. PMID 3528750
- Wieland F et al. (1979) Studies on the multi-enzyme complex of yeast fatty-acid synthetase. Reversible dissociation and isolation of two polypeptide chains. Eur J Biochem. PMID 374077
- Schüller HJ et al. (1992) Regulatory gene INO4 of yeast phospholipid biosynthesis is positively autoregulated and functions as a transactivator of fatty acid synthase genes FAS1 and FAS2 from Saccharomyces cerevisiae. Nucleic Acids Res. PMID 1461729
- Schüller HJ et al. (1992) Differential proteolytic sensitivity of yeast fatty acid synthetase subunits alpha and beta contributing to a balanced ratio of both fatty acid synthetase components. Eur J Biochem. PMID 1735446
- Schüller HJ et al. (1994) Importance of general regulatory factors Rap1p, Abf1p and Reb1p for the activation of yeast fatty acid synthase genes FAS1 and FAS2. Eur J Biochem. PMID 7925441
- Schwank S et al. (1995) Yeast transcriptional activator INO2 interacts as an Ino2p/Ino4p basic helix-loop-helix heteromeric complex with the inositol/choline-responsive element necessary for expression of phospholipid biosynthetic genes in Saccharomyces cerevisiae. Nucleic Acids Res. PMID 7862526
- Egner R et al. (1993) Tracing intracellular proteolytic pathways. Proteolysis of fatty acid synthase and other cytoplasmic proteins in the yeast Saccharomyces cerevisiae. J Biol Chem. PMID 8262967
- Wenz P et al. (2001) A downstream regulatory element located within the coding sequence mediates autoregulated expression of the yeast fatty acid synthase gene FAS2 by the FAS1 gene product. Nucleic Acids Res. PMID 11713312